UDP-glucose:isoflavone 7-O-beta-D-glucosyltransferase
KEGG reaction R06795

## Equation
Biochanin A + UDP-glucose <=> Biochanin A-beta-D-glucoside + UDP

## Compounds
- UDP (C00015, C9H14N2O12P2)
- UDP-glucose (C00029, C15H24N2O17P2)
- Biochanin A (C00814, C16H12O5)
- Biochanin A-beta-D-glucoside (C05376, C22H22O10)

## Substrate-product pairs
- UDP / UDP-glucose (RC00005)
- Biochanin A / Biochanin A-beta-D-glucoside (RC00171)

## Pathways
- Isoflavonoid biosynthesis (map00943)

## Enzymes
- isoflavone 7-O-glucosyltransferase (EC 2.4.1.170)

## Orthologs
- isoflavone 7-O-glucosyltransferase (IF7GT, K13263)

## Comment
- isoflavone 7-O-glucosyltransferase

## Cross-references
- RHEA: 55419
